Mitochondrial pyruvate carrier (Mitochondrial pyruvate carrier 1, MPC1, UniProt Q9Y5U8)

Organism: Homo sapiens

Transport
Pyruvic acid: Cytosol => Mitochondrial Matrix; transporter in Mitochondrial Inner Membrane

Function
Mediates the uptake of pyruvate into mitochondria.